Pathway figure: Schematic model of the pathway leading to hypercapnia-induced activation of L-type Ca2+ channels in carotid neurons
Paper: Sensing, physiological effects and molecular response to elevated CO2 levels in eukaryotes. Kfir Sharabi, et al. J Cell Mol Med. 2009 Nov-Dec;13(11-12):4304-4318. PMC4515048, F2
Text mining of the figure suggests these Homo sapiens genes: PRKACA, PRKACB, PRKAR2A, ADCY10, PRKAR2B, PRKACG, PRKAR1A, PRKAR1B

Caption: Schematic model of the pathway leading to hypercapnia-induced activation of L-type Ca2+ channels in carotid neurons. Elevated CO2 levels are converted by CA to protons and HCO3−. The carbonate directly activates the expression of sAC, which converts ATP to cyclic AMP (cAMP). The cAMP activates PKA, which is believed to activate the L-type Ca2+ channels leading to Ca2+ entry into cells. This model is based on a model proposed in [].
